USA300HOU_2059 regulon
Staphylococcus aureus subsp. aureus USA300_TCH1516, Abasy Atlas

Targets (171):
- USA300HOU_0621, hydrolase
- USA300HOU_0622, staphylococcal accessory regulator A
- Sauraur_010100012584, lipase precursor
- USA300HOU_2200, hypothetical protein
- USA300HOU_2561, secretory antigen
- Sauraur_010100004132, alpha-hemolysin
- Sauraur_010100007838, CPA3 family monovalent cation (K+ or Na+):proton (H+) antiporter-3, MnhF subunit
- Sauraur_010100014842, hypothetical protein
- Sauraur_010100002520, S14 family endopeptidase Clp
- Sauraur_010100003532, possible PnaS family phosphate:sodium (Na+) symporter
- mnhA1 (USA300HOU_0912), putative monovalent cation/H+ antiporter subunit A
- USA300HOU_2283, D-octopine dehydrogenase
- USA300HOU_2282, NhaC family Na(+)/H(+) antiporter
- Sauraur_010100005307, anti-sigma B factor antagonist
- USA300HOU_1319, PnaS family phosphate:sodium (Na+) symporter
- Sauraur_010100015072, hypothetical protein
- Sauraur_010100008975, mannose-6-phosphate isomerase
- Sauraur_010100008970, hypothetical protein
- Sauraur_010100014992, acetyltransferase, GNAT family protein
- USA300HOU_0123, staphylococcal accessory regulator H1
- USA300HOU_1233, lysophophospholipase
- Sauraur_010100010086, NhaC family sodium:proton (Na+:H) antiporter
- Sauraur_010100010081, D-octopine dehydrogenase
- USA300HOU_0180, hypothetical protein
- USA300HOU_0830, hypothetical protein
- Sauraur_010100008275, APC family amino acid-polyamine-organocation transporter
- USA300HOU_2132, mannose-6-phosphate isomerase
- Sauraur_010100014802, N-glycosyltransferase PgaC
- Sauraur_010100005496, iron-sulfur (Fe-S) cluster formation protein IscU
- Sauraur_010100001858, beta-hemolysin
- Sauraur_010100005491, selenocysteine lyase
- Sauraur_010100015677, ABC superfamily ATP binding cassette transporter, membrane protein
- USA300HOU_1848, hypothetical protein
- USA300HOU_1849, hypothetical protein
- Sauraur_010100003437, glucosamine-6-phosphate isomerase
- Sauraur_010100003432, hypothetical protein
- USA300HOU_2444, ABC transporter ATP-binding protein
- USA300HOU_2443, ABC transporter ATP-binding protein
- Sauraur_010100008205, SIS domain protein
- USA300HOU_0986, hypothetical protein
- Sauraur_010100008200, hypothetical protein
- USA300HOU_2658, hypothetical protein
- USA300HOU_0823, micrococcal nuclease
- splC (USA300HOU_1804), serine protease SplC
- Sauraur_010100015672, ABC superfamily ATP binding cassette transporter, ABC protein
- Sauraur_010100001089, hypothetical protein
- Sauraur_010100014782, intercellular adhesion protein C
- Sauraur_010100007833, putative monovalent cation/H+ antiporter subunit G
- USA300HOU_0997, bifunctional N-acetylmuramoyl-L-alanine amidase/mannosyl-glycoprotein endo-beta-N-acetylglucosaminidase
- mnhC1 (USA300HOU_0910), putative monovalent cation/H+ antiporter subunit C
- Sauraur_010100010031, hypothetical protein
- mnhB1 (USA300HOU_0911), putative monovalent cation/H+ antiporter subunit B
- Sauraur_010100005481, ABC superfamily ATP binding cassette transporter, membrane protein
- Sauraur_010100002345, hypothetical protein
- Sauraur_010100000939, alkaline shock protein 23
- Sauraur_010100003527, phosphate ABC superfamily ATP binding cassette transporter, ABC protein
- Sauraur_010100002340, hydrolase
- Sauraur_010100008840, hypothetical protein
- USA300HOU_2532, hypothetical protein
- USA300HOU_2531, pyruvate oxidase
- USA300HOU_0340, triacylglycerol lipase
- stsP-stpH, S01 family glutamyl endopeptidase
- USA300HOU_2090, UDP-N-acetylglucosamine 1-carboxyvinyltransferase
- USA300HOU_1277, catalase
- Sauraur_010100006761, coagulase precursor
- Sauraur_010100000164, hypothetical protein
- USA300HOU_2497, hypothetical protein
- USA300HOU_2491, fibronectin-binding protein A
- Sauraur_010100014797, intercellular adhesion protein D
- USA300HOU_0918, glycerophosphodiester phosphodiesterase
- USA300HOU_2011, leukocidin subunit
- USA300HOU_2059, RNA polymerase sigma factor SigB
- Sauraur_010100002575, hypothetical membrane protein
- Sauraur_010100007853, CPA3 family monovalent cation (K+ or Na+):proton (H+) antiporter-3, MnhC subunit
- Sauraur_010100009340, S1B family serine protease SplC
- Sauraur_010100007858, CPA3 family monovalent cation (K+ or Na+):proton (H+) antiporter-3, MnhB subunit
- Sauraur_010100005476, ABC superfamily ATP binding cassette transporter, ABC protein
- Sauraur_010100005471, hypothetical membrane protein
- USA300HOU_0564, 3-hexulose-6-phosphate synthase
- USA300HOU_0565, glucose-6-phosphate isomerase
- Sauraur_010100002585, pyruvate oxidase
- Sauraur_010100002580, hypothetical membrane protein
- Sauraur_010100007203, possible S33 family lysophophospholipase
- Sauraur_010100015552, possible decarboxylase
- mnhE1 (USA300HOU_0908), putative monovalent cation/H+ antiporter subunit E
- USA300HOU_0703, hypothetical protein
- USA300HOU_0701, hypothetical protein
- USA300HOU_0704, hypothetical protein
- USA300HOU_0705, hypothetical protein
- USA300HOU_0709, MarR family transcriptional regulator
- USA300HOU_0179, heme-degrading monooxygenase IsdI
- Sauraur_010100005292, DNA-directed RNA polymerase sigma subunit FliA
- USA300HOU_2542, endopeptidase Clp
- USA300HOU_1870, C56 family endopeptidase PfpI
- Sauraur_010100014807, Ica operon transcriptional regulator R
- Sauraur_010100007843, hypothetical protein
- Sauraur_010100010026, formate dehydrogenase alpha subunit
- Sauraur_010100005466, hypothetical protein
- Sauraur_010100007848, CPA3 family monovalent cation (K+ or Na+):proton (H+) antiporter-3, MnhD subunit
- USA300HOU_0577, APC family amino acid-polyamine-organocation transporter
- Sauraur_010100001943, hypothetical protein
- Sauraur_010100008820, hypothetical protein
- USA300HOU_2416, hypothetical protein
- Sauraur_010100000954, BCCT family betaine/carnitine/choline transporter
- Sauraur_010100008825, hypothetical protein
- USA300HOU_0819, fibrinogen-binding protein
- USA300HOU_0874, iron-sulfur (Fe-S) cluster formation protein IscU
- USA300HOU_0875, ABC transporter ATP-binding protein
- USA300HOU_2665, ica operon transcriptional regulator R
- USA300HOU_2178, BCCT family betaine/carnitine/choline transporter
- USA300HOU_0870, ABC transporter ATP-binding protein
- USA300HOU_0871, ABC transporter ATP-binding protein
- USA300HOU_0873, selenocysteine lyase
- Sauraur_010100003937, glycerophosphodiester phosphodiesterase
- Sauraur_010100007553, hypothetical protein
- USA300HOU_2177, hypothetical protein
- USA300HOU_2176, hypothetical protein
- USA300HOU_2669, intercellular adhesion protein C
- USA300HOU_2668, intercellular adhesion protein B
- splA (USA300HOU_1806), serine protease SplA
- USA300HOU_1099, alpha-hemolysin
- Sauraur_010100009330, S1B family serine protease SplA
- USA300HOU_0749, diacylglycerol kinase
- Sauraur_010100013418, dehydrogenase
- cidA (USA300HOU_2533), hypothetical protein
- Sauraur_010100007873, possible bacteriophage integrase
- Sauraur_010100008830, hypothetical protein
- rsbW (USA300HOU_2060), serine-protein kinase RsbW
- Sauraur_010100000944, hypothetical membrane protein
- Sauraur_010100000949, probable membrane-bound oxidoreductase
- Sauraur_010100013098, hypothetical protein
- USA300HOU_2465, hypothetical protein
- USA300HOU_2667, intercellular adhesion protein D
- USA300HOU_0642, bacteriophage integrase
- Sauraur_010100010171, hypothetical protein
- USA300HOU_2666, N-glycosyltransferase PgaC
- USA300HOU_0869, hypothetical protein
- USA300HOU_0868, hypothetical protein
- mnhG1 (USA300HOU_0906), putative monovalent cation/H+ antiporter subunit G
- fabZ (USA300HOU_2089), (3R)-hydroxymyristoyl-[acyl carrier protein] dehydratase
- USA300HOU_2061, anti-sigma B factor antagonist
- mnhD1 (USA300HOU_0909), putative monovalent cation/H+ antiporter subunit D
- Sauraur_010100002425, secretory antigen
- USA300HOU_0395, hypothetical protein
- Sauraur_010100001968, UDP-N-acetylglucosamine 1-carboxyvinyltransferase
- USA300HOU_0410, hypothetical protein
- USA300HOU_1625, hypothetical protein
- USA300HOU_2575, hydrolase
- USA300HOU_2574, hypothetical protein
- Sauraur_010100008800, possible MarR family transcriptional regulator
- USA300HOU_1324, phosphate ABC transporter ATP-binding protein
- Sauraur_010100003087, C56 family endopeptidase PfpI
- USA300HOU_1322, phosphate ABC transporter ATP-binding protein
- USA300HOU_1321, phosphate ABC transporter ATP-binding protein
- USA300HOU_1320, phosphate ABC transporter ATP-binding protein
- mnhF1 (USA300HOU_0907), putative monovalent cation/H+ antiporter subunit F
- Sauraur_010100011257, possible leukocidin subunit
- Sauraur_010100010266, autolysin
- USA300HOU_0996, glutamyl endopeptidase
- Sauraur_010100007048, hypothetical protein
- USA300HOU_2175, alkaline shock protein 23
- USA300HOU_2110, aldehyde dehydrogenase
- USA300HOU_2290, hypothetical protein
- USA300HOU_2291, formate dehydrogenase alpha subunit
- Sauraur_010100006446, hypothetical membrane protein
- Sauraur_010100006441, hypothetical protein
- Sauraur_010100003212, catalase
- Sauraur_010100007558, hypothetical protein
- USA300HOU_2308, dehydrogenase
- USA300HOU_2133, hypothetical protein
- Sauraur_010100003992, hypothetical protein
